Pathway figure: Andrographolide Induces G2/M Cell Cycle Arrest and Apoptosis in Human Glioblastoma DBTRG-05MG Cell Line via ERK1/2 /c-Myc/p53 Signaling Pathway
Paper: Andrographolide Induces G2/M Cell Cycle Arrest and Apoptosis in Human Glioblastoma DBTRG-05MG Cell Line via ERK1/2 /c-Myc/p53 Signaling Pathway. Nurul Syamimi Othman, et al. Molecules. 2022 Oct;27(19):6686. PMC9572224, F7
Automatic matches of the figure's words to Homo sapiens gene names (unchecked): MYC, TGFA, EGF

Caption: Schematic presentation of the proposed mechanism of the anticancer effect of andrographolide on DBTRG-05MG cells. The ERK/c-Myc/p53 signaling pathway was involved in andrographolide-induced apoptosis.
